Epinephrine
Aedes aegypti, Comparative Toxicogenomics Database, MeSH D004837

Epinephrine results in increased activity of protein:
- DOP1 (PMID 22292096)
